Peptidoglycan recycling in Staphylococcus aureus (strain MSSA476)

Class: Cell wall biogenesis

Member: PTS system MurNAc-GlcNAc-specific EIIBC component, gene SAS0167, UniProt Q6GCT4, EC 2.7.1.-
  N-acetyl-beta-D-muramate-(1->4)-N-acetyl-D-glucosamine(out) + N(pros)-phospho-L-histidyl-[protein] => 6-phospho-N-acetyl-beta-D-muramate-(1->4)-N-acetyl-D-glucosamine(in) + L-histidyl-[protein] [RHEA:66784]
  Location: Cell membrane; Multi-pass membrane protein
  Evidence for the pathway: by similarity
